Protein lipoylation via exogenous pathway in Salmonella schwarzengrund (strain CVM19633)

Class: Protein modification

Sub-pathway: protein N(6)-(lipoyl)lysine from lipoate
Step 1 of 2: Lipoate-protein ligase A, gene lplA (SeSA_A4826), UniProt B4TU46, EC 6.3.1.20
  L-lysyl-[lipoyl-carrier protein] + (R)-lipoate + ATP = N(6)-[(R)-lipoyl]-L-lysyl-[lipoyl-carrier protein] + AMP + diphosphate + H(+) [RHEA:49288]
  Location: Cytoplasm
  Function: Catalyzes both the ATP-dependent activation of exogenously supplied lipoate to lipoyl-AMP and the transfer of the activated lipoyl onto the lipoyl domains of lipoate-dependent enzymes.
  Evidence for the pathway: by sequence model
Step 2 of 2: Lipoate-protein ligase A, gene lplA (SeSA_A4826), UniProt B4TU46, EC 6.3.1.20
  L-lysyl-[lipoyl-carrier protein] + (R)-lipoate + ATP = N(6)-[(R)-lipoyl]-L-lysyl-[lipoyl-carrier protein] + AMP + diphosphate + H(+) [RHEA:49288]
  Location: Cytoplasm
  Evidence for the pathway: by sequence model
